Type: protein
Organism: Homo sapiens

Curated causal relations that act on it:
PDK2 ([Pyruvate dehydrogenase (acetyl-transferring)] kinase isozyme 2, mitochondrial) up-regulates the activity of [this protein] by phosphorylation.
  Evidence (PMID 28178523; Homo sapiens): As expected, knocking down PDK2 in HEK293 cells that overexpress [this protein] resulted in a significant increase in beta cleavage in comparison to the control cells. Furthermore, we show that PDK2, a key regulator in metabolic plasticity, phosphorylates [this protein] and regulates β cleavage.

Regulated entity: PARL
Identifier: Q9H300
Protein name: Presenilin-associated rhomboid-like protein, mitochondrial